IL10: pathway-derived functional interactions
Reactome functional interaction network. Organism: Homo sapiens.

IL10 acts on [activation, same complex, shared input] TYK2.
IL10 is acted on by [expression control, same complex, shared input] STAT3.
IL10 is acted on by [expression control] BATF, CEBPA, CEBPB, NFKB1.
IL10 is functionally linked, without direction, to [same complex, shared input] IL10RA, IL10RB, JAK1.
IL10 is functionally linked, without direction, to [same reaction] IL22, NPM1.